Reaction: 2,3,5-Trichloro-cis,cis-muconate <-> HCl + 2,5-Dichloro-carboxymethylenebut-2-en-4-olide (SABIO-RK)